One subsystem of iAM_Pb448, a genome-scale metabolic model of Plasmodium berghei: 2 reactions and 2 genes.
The model file names no subsystems; reactions are grouped by the subsystem or pathway that their identifiers have in BiGG, VMH, KEGG or MetaCyc, so a group may be only a fragment of its pathway.

reaction | equation | compartment | EC | gene rule | PMID
Serine C palmitoyltransferase | H+ + Palmitoyl-CoA (n-C16:0CoA) + L-Serine -> 3 Dehydrosphinganine + CO2 + CoA | cytosol | 2.3.1.50 | PBANKA_102700 | -
3 Dehydrosphinganine reductase | 3 Dehydrosphinganine + H+ + NADPH -> NADP+ + Sphinganine | cytosol | 1.1.1.102 | PBANKA_100710 | -

Genes: PBANKA_102700, PBANKA_100710

Subsystem: Sphingolipid metabolism